CTP biosynthesis via salvage pathway in Streptococcus pneumoniae (strain CGSP14)

Class: Pyrimidine metabolism

Sub-pathway: CTP from cytidine
Step 1 of 3: Uridine kinase, gene udk (SPCG_1092), UniProt B2IPS2, EC 2.7.1.48
  uridine + ATP = UMP + ADP + H(+) [RHEA:16825]
  cytidine + ATP = CMP + ADP + H(+) [RHEA:24674]
  Location: Cytoplasm
  Evidence for the pathway: by sequence model
